Organism: Homo sapiens

Receptors in cell-cell communication lists:
- IL12RB1+IL12RB2: listed by CellChatDB (via LIANA), CellChatDB v2, CellPhoneDB (via LIANA), CellPhoneDB v5, ICELLNET (via LIANA), ICELLNET v2, LIANA consensus, OmniPath ligrecextra; IL12 signalling; secreted signaling; Signaling by Interleukin; ligand-receptor; Cytokine: type 1; PMID 26918147, 9143707

Ligand: IL12A+IL12B